# L-tyrosine:oxygen oxidoreductase (deaminating)
KEGG reaction R00729

## Equation
L-Tyrosine + H2O + Oxygen <=> 3-(4-Hydroxyphenyl)pyruvate + Ammonia + Hydrogen peroxide

## Compounds
H2O (C00001, H2O)
Oxygen (C00007, O2)
Ammonia (C00014, NH3)
Hydrogen peroxide (C00027, H2O2)
L-Tyrosine (C00082, C9H11NO3)
3-(4-Hydroxyphenyl)pyruvate (C01179, C9H8O4)

## Substrate-product pairs
L-Tyrosine / 3-(4-Hydroxyphenyl)pyruvate (RC00006)
Oxygen / Hydrogen peroxide (RC02755)

## Pathways
Tyrosine metabolism (map00350)
Phenylalanine, tyrosine and tryptophan biosynthesis (map00400)
Isoquinoline alkaloid biosynthesis (map00950)
Metabolic pathways (map01100)
Biosynthesis of secondary metabolites (map01110)

## Modules
Tyrosine degradation, tyrosine => homogentisate (M00044)

## Enzymes
L-amino-acid oxidase (EC 1.4.3.2)

## Orthologs
L-amino-acid oxidase (IL4I1, K03334): human IL4I1

## Cross-references
RHEA: 61251
